Class: catalytic receptor

Ligands:
- Approved drug: momelotinib (inhibitor, inhibition; pIC50 8.1; human; PMID 28188131)
- Approved drug: zilurgisertib (inhibitor, inhibition, selective; pIC50 7.6; human)
- BMS-986260 (inhibitor, inhibition; pIC50 7.2; human; PMID 32071685)
- K02288 (inhibitor, inhibition; pIC50 9.0; human; PMID 34780900)
- LDN-214117 (inhibitor, inhibition; pIC50 7.6; human; PMID 25101911)
- ML347 (inhibitor, inhibition; pIC50 7.5; human; PMID 23639540)
- compound 13a [PMID: 23639540] (inhibitor, inhibition, non-selective; pIC50 7.3; human; PMID 23639540)
- compound 13d [PMID: 23639540] (inhibitor, inhibition; pIC50 8.3; human; PMID 23639540)
- compound 13r [PMID: 23639540] (inhibitor, inhibition, non-selective; pIC50 8.3; human; PMID 23639540)
- compound 7 [Nguyen et al., 2023] (inhibitor, inhibition; pIC50 6.0; human)
- fidrisertib (inhibitor, inhibition; pIC50 8.0; human)
- itacnosertib (inhibitor, inhibition; pIC50 8.0; human)

Target: activin A receptor type 1
Family: Type I receptor serine/threonine kinases
Genes: human ACVR1; mouse Acvr1; rat Acvr1